Organism: Mus musculus

Receptors in cell-cell communication lists:
- Grm1 (Metabotropic glutamate receptor 1): listed by NicheNet v1; predicted
- NONE: listed by Yuzwa 2016
- Sec63 (Translocation protein SEC63 homolog): listed by NicheNet v1; predicted

Ligand: Nenf
Protein name: Neudesin